MNXR171780: reaction in the MetaNetX namespace

Reaction: AH2 + patulin = A + (E)-ascladiol
Not balanced or not checked.
Compounds:
- AH2 (MNXM1105763; chebi:17499), H4*, charge 0, SMILES [H][*]([H])([H])[H]
- patulin (MNXM68985; chebi:74926), C7H6O4, charge 0, SMILES O=C1C=C2C(=CCOC2O)O1
- A (MNXM35; chebi:13193), H4*, charge 0, SMILES [H][*]([H])([H])[H]
- (E)-ascladiol (MNXM727254; chebi:145112), C7H8O4, charge 0, SMILES O=C1C=C(CO)/C(=C\CO)O1

The same reaction in each source database:
- Rhea 62228: (E)-ascladiol + A = patulin + AH2
